EC 3.4.24.61: nardilysin

Reaction catalysed:
- Hydrolysis of polypeptides, preferably at -Xaa-|-Arg-Lys-, and less commonly at -Arg-|-Arg-Xaa-, in which Xaa is not Arg or Lys
Other names: N-arginine dibasic convertase; NRD convertase
Comments:
- Unusually for a metallopeptidase, inhibited by bestatin, amastin and ethylmaleimide.
- Belongs to peptidase family M16.
Class: Hydrolases (EC 3.-.-.-) > Acting on peptide bonds (peptidases) (EC 3.4.-.-) > Metalloendopeptidases (EC 3.4.24.-)
Cofactors recorded on its proteins: Zn(2+) (5)

Swiss-Prot proteins (5 in 5 organisms):
- Arabidopsis thaliana (Mouse-ear cress): At1g06900 (F4HNU6)
- Homo sapiens (Human): NRDC (O43847)
- Mus musculus (Mouse): Nrdc (Q8BHG1)
- Pongo abelii (Sumatran orangutan) (Pongo pygmaeus abelii): NRDC (Q5R4H6)
- Rattus norvegicus (Rat): Nrdc (P47245)
